Pathway figure: Diagnostic Delay in Erythropoietic Protoporphyria
Paper: Diagnostic Delay in Erythropoietic Protoporphyria. Sajel M. Lala, et al. J Pediatr. 2018 Nov;202:320-323.e2. PMC6203604, Figure 1

Caption: In erythropoietic protoporphyria (EPP), biallelic mutations in FECH lead to the deficiency of ferrochelatase, the last enzyme of the heme-biosynthetic pathway resulting in the accumulation of protoporphyrin. In X-linked protoporphyria (XLP), a gain-of-function mutation in ALAS2 results in more protoporphyrin than is required for hemoglobinization and it accumulates despite the normal ferrochelatase activity.
